SRC (part 1 of 2)
Organism: Homo sapiens
Identifier: P12931
Protein name: Proto-oncogene tyrosine-protein kinase Src

Regulation collected from pathway and interaction resources:
1. GSK3B (Glycogen synthase kinase-3 beta) activates (majority of sources) or inhibits SRC [NetworKIN, PhosphoSite, SIGNOR, Sparser; PMID 17570479, 11278940, 11304462, 11600431, 11804588, 11940607, 12084011, 12223349, 12368297, 12473651, 12606547, 12753909, 12771140, 12869650, 14661060, 14720123, 15034138, 15143062, 15301956, 15485877, 15564375, 15777801, 15817476, 15958584, 16002577, 16317717, 16410281, 16491114, 17148760, 17190831, 17234774, 17632516, 18056643, 18069897, 18176934, 18211905, 18362147, 18922892, 19014372, 19682241, 19923279, 20433855, 2136766, 21399663, 21525036, 21725358, 21798346, 21810913, 21873224, 21994943, 22898603, 23159740, 23471971, 23548906, 23804646, 23874912, 24339867, 24358106, 24609268, 24632723, 24931162, 24981431, 25071020, 25275301, 25585026, 25625869, 25779657, 25860930, 25867068, 25947380, 26037143, 26091350, 26175493, 26918609, 26923594, 26956044, 27022017, 27101103, 27698945, 27819673, 27838434, 27926483, 29464048, 29531159, 30095367, 31973024, 32002121, 32539222, 33761359, 33767439, 33903122, 33941853, 34148056, 34233189, 34240802, 34335982, 34788612, 34856074, 7578094, 33388549]
2. CSK (Tyrosine-protein kinase CSK) inhibits (majority of sources) or activates SRC [Adhesome, BioGRID, CA1, Cui2007, HINT, HPRD, Kinexus, NCI-PID, PhosphoNetworks, PhosphoPoint, PhosphoSite, REACH, RLIMS-P, SIGNOR, Sparser, Wang, dbPTM, iPTMnet, phosphoELM; PMID 10592173, 1383688, 14665621, 17525734, 7513429, 7687537, 12387813, 7678701, 9208935, 10698938, 12468645, 3103926, 10838156, 11007482, 11489946, 14967142, 15363460, 15845350, 16168436, 16227616, 16537894, 18614016, 19827767, 20337577, 20525307, 20657842, 21442427, 21632985, 21940449, 22323292, 22689825, 22823952, 23159740, 23378895, 23571270, 24632723, 25372749, 25523213, 26030592, 26234813, 26453921, 26751575, 26868366, 27294960, 27391443, 27888154, 28178691, 28326224, 28784162, 28974561, 30899760, 31287657, 32069833, 32132891, 33079227, 7592628, 7680927, 9363641, 9523754, 19369195, 19534553, 7525268]
3. SRC (Proto-oncogene tyrosine-protein kinase Src) activates (majority of sources) or inhibits SRC [BioGRID, ELM, HINT, HPRD, HPRD-phos, Kinexus, LMPID, NetPath, PhosphoSite, SIGNOR, SPIKE, dbPTM, iPTMnet, phosphoELM; PMID 12606547, 14670955, 10360179, 7527393, 9024657, 9636054, 11078745, 14993658, 15456896, 16168436, 16492148, 17170700, 17254967, 19789182, 21335603, 21911421, 23169783, 24292070, 29434030, 31420536, 31745227, 32509799, 32917811, 35613471, 37848415, 38248139, 9174343, 14661060, 15466214, 17016520, 17389395, 19664994, 9988270, 10698938, 11278940, 11804588, 12753909, 15489898, 17081983, 17192257, 3103925, 6273838, 7578094, 9655255, 10358079, 10635328, 11032808, 12464621, 12707358, 14963038, 15504032, 17275257, 18835089, 19625610, 7520444, 9582023, 9792645, 8755732, 18088087, 18936167]
4. PTK2 (Focal adhesion kinase 1) activates SRC [Adhesome, BioGRID, CA1, CancerCellMap, Cui2007, HINT, HPRD, IntAct, KEGG, Li2012, Lit-BM-17, NCI-PID, NetPath, PhosphoPoint, REACH, RLIMS-P, SIGNOR, SPIKE, Sparser, Wang; PMID 10085298, 10592173, 10931187, 11119718, 11980671, 12387730, 12558988, 12615911, 16291744, 16966330, 17525734, 18233957, 18464795, 18560762, 21266176, 21855630, 23065768, 7505391, 7529876, 9148935, 9822703, 12110680, 21034468, 22402981, 8816475, 11927607, 7997267, 8054685, 8941336, 9507031, 25241761, 25814554, 32814053, 23242524, 18814027, 19625610, 15277544, 15485841, 16679515, 17828307, 18452157, 20955590, 22766276, 25724666, 28213315, 29036202, 31246957, 31940873, 32352989, 35257717, 16713569]
5. EGFR (Epidermal growth factor receptor) activates SRC [BioGRID, CancerCellMap, Cui2007, HINT, HPRD, InnateDB, IntAct, KEGG, KEGG-MEDICUS, Li2012, Lit-BM-17, NetPath, PhosphoPoint, REACH, RLIMS-P, SPIKE, Sparser, Wang; PMID 10971656, 8845374, 10075741, 17284441, 20624308, 20935677, 21278788, 22227249, 22973453, 24658140, 25402006, 28065597, 7527393, 7797556, 11983694, 14963038, 31980649, 35512704, 10358079, 10777553, 17158602, 20333651, 21268077, 21573184, 23175185, 24189400, 19625610, 14760089, 18460189, 22957061, 23942551, 25303742, 26549523, 16713569]
6. CBL (E3 ubiquitin-protein ligase CBL) inhibits SRC [Adhesome, BioGRID, DOMINO, HINT, HPRD, IntAct, LMPID, Lit-BM-17, REACH, SIGNOR, SPIKE; PMID 10829062, 11994282, 12941616, 16636290, 17094785, 17141222, 18273061, 8621719, 8635998, 8849724, 9013636, 15135048, 18996392, 31120930, 7782294, 11448952, 15737992, 19861161, 22203672, 19489726, 12907674, 16713569]
7. ESR1 (Estrogen receptor) activates SRC [BioGRID, Cui2007, HINT, HPRD, IntAct, KEGG, KEGG-MEDICUS, Li2012, Lit-BM-17, NetPath, Wang; PMID 15784253, 10454579, 11013076, 12630920, 12736255, 14766010, 14963108, 15140878, 16957778, 17043237, 17284441, 17363140, 17627277, 17921256, 18451880, 22328528, 23065768, 24498420, 7539106, 15020686, 17400812, 11032808]
8. PRKCD (Protein kinase C delta type) activates or inhibits SRC [ACSN, HPRD, KEGG, Kinexus, PhosphoPoint, PhosphoSite, REACH, SIGNOR, SPIKE, Sparser, Wang, iPTMnet, phosphoELM; PMID 11313945, 11447289, 11940581, 12040186, 12845332, 14585353, 15567848, 16488589, 17496910, 19568798, 19615955, 21386996, 6321473, 8321321, 15337529, 9148947, 18069897, 23702846, 26700818, 15851033]
9. STAT3 (Signal transducer and activator of transcription 3) activates SRC [Adhesome, CancerCellMap, Cui2007, HINT, HPRD, NetPath, SPIKE; PMID 10982829, 12244095, 15313931, 18070987, 8657134, 9154828, 9582023, 14963038, 19372587, 10918587, 11294897, 11350938, 11940572, 12576423, 12626508, 14551213, 8272872, 8626374, 9566874, 16713569]
10. PRKCA (Protein kinase C alpha type) inhibits (majority of sources) or activates SRC [ACSN, Adhesome, HPRD, HPRD-phos, NetworKIN, PhosphoPoint, PhosphoSite, SIGNOR, Wang, iPTMnet, phosphoELM; PMID 11313945, 11447289, 11940581, 12040186, 12845332, 14585353, 15567848, 16488589, 17496910, 19568798, 19615955, 21386996, 6321473, 8321321, 10527887, 2996780, 17570479, 2136766]
11. PTPN1 (Tyrosine-protein phosphatase non-receptor type 1) activates (majority of sources) or inhibits SRC [Adhesome, BioGRID, DEPOD, DOMINO, HINT, HPRD, HPRD-phos, InnateDB, IntAct, Kinexus, Lit-BM-17, NCI-PID, REACH, Reactome, SIGNOR, SPIKE, Sparser, Wang; PMID 11007774, 12857726, 15866871, 16115959, 1646596, 16537444, 17092689, 17974954, 9600099, 24387659, 12468645, 8647855, 9261115, 10698938, 11346638, 18332219, 25585026, 32098194]
12. PTPRA (Receptor-type tyrosine-protein phosphatase alpha) activates or inhibits SRC [Adhesome, CA1, Cui2007, DEPOD, ELM, HINT, HPRD, HPRD-phos, IntAct, Kinexus, NCI-PID, REACH, SIGNOR, Wang; PMID 10698938, 11923305, 20158519, 7518772, 7691597, 9535845, 33961781, 10787408, 12468645, 15588985, 8647855, 9261115, 10228160, 11238661, 16227616, 17974954, 28656243]
13. PRKCZ (Protein kinase C zeta type) inhibits SRC [ACSN, HPRD, PhosphoPoint, SPIKE; PMID 11313945, 11447289, 11940581, 12040186, 12845332, 14585353, 15567848, 16488589, 17496910, 19568798, 19615955, 21386996, 6321473, 8321321, 10527887, 16189514]
14. PTK2B (Protein-tyrosine kinase 2-beta) activates SRC [Adhesome, CA1, CancerCellMap, Cui2007, ELM, HINT, HPRD, InnateDB, IntAct, KEGG-MEDICUS, Li2012, NCI-PID, NetPath, SPIKE, TCRcuration, Wang; PMID 10329689, 10521452, 10777553, 11149930, 11274221, 12345678, 14739300, 14963038, 19380485, 8849729, 9556630, 9560226, 10867021, 16713569, 23109003, 9148935]
15. TGFB1 (Transforming growth factor beta-1 proprotein) acts on SRC [ACSN, REACH, Sparser; PMID 16039586, 16099633, 17143292, 17496910, 19029934, 19171760, 19619488, 19734908, 22007144, 22203675, 22370635, 23343194, 19132220, 21829547, 25337707, 26877779]
16. BCAR1 (Breast cancer anti-estrogen resistance protein 1) activates SRC [Adhesome, BioGRID, ELM, HINT, HPRD, IntAct, Li2012, Lit-BM-17, Wang; PMID 10085298, 10487518, 10542110, 10739664, 11514617, 12397603, 12615911, 12972425, 17038317, 8070403, 17129785, 9360983, 21034468, 9148935, 15020686]
17. PRKCE (Protein kinase C epsilon type) inhibits (majority of sources) or activates SRC [ACSN, HPRD, PhosphoPoint, Wang; PMID 11313945, 11447289, 11940581, 12040186, 12845332, 14585353, 15567848, 16488589, 17496910, 19568798, 19615955, 21386996, 6321473, 8321321, 11834516]
18. PRKCH (Protein kinase C eta type) inhibits (majority of sources) or activates SRC [ACSN, HPRD, PhosphoPoint, Wang; PMID 11313945, 11447289, 11940581, 12040186, 12845332, 14585353, 15567848, 16488589, 17496910, 19568798, 19615955, 21386996, 6321473, 8321321, 8621384]
19. PRKCH (PRKCH upstream open reading frame 2) inhibits (majority of sources) or activates SRC [ACSN, HPRD, PhosphoPoint, Wang; PMID 11313945, 11447289, 11940581, 12040186, 12845332, 14585353, 15567848, 16488589, 17496910, 19568798, 19615955, 21386996, 6321473, 8321321, 8621384]
20. PRKCI (Protein kinase C iota type) inhibits SRC [ACSN, HPRD, PhosphoPoint; PMID 11313945, 11447289, 11940581, 12040186, 12845332, 14585353, 15567848, 16488589, 17496910, 19568798, 19615955, 21386996, 6321473, 8321321, 11713277]
21. PRKCB (Protein kinase C beta type) inhibits (majority of sources) or activates SRC [ACSN, Wang; PMID 11313945, 11447289, 11940581, 12040186, 12845332, 14585353, 15567848, 16488589, 17496910, 19568798, 19615955, 21386996, 6321473, 8321321]
22. PRKCG (Protein kinase C gamma type) inhibits (majority of sources) or activates SRC [ACSN, Wang; PMID 11313945, 11447289, 11940581, 12040186, 12845332, 14585353, 15567848, 16488589, 17496910, 19568798, 19615955, 21386996, 6321473, 8321321]
23. PRKCQ (Protein kinase C theta type) inhibits (majority of sources) or activates SRC [ACSN, Wang; PMID 11313945, 11447289, 11940581, 12040186, 12845332, 14585353, 15567848, 16488589, 17496910, 19568798, 19615955, 21386996, 6321473, 8321321]
24. CDH1 (Cadherin-1) activates SRC [ACSN, BioGRID, Wang; PMID 16039586, 16099633, 17143292, 17496910, 19029934, 19171760, 19619488, 19734908, 22007144, 22203675, 22370635, 23343194, 10744074]
25. CDK5 (Cyclin-dependent kinase 5) activates SRC [HPRD, HPRD-phos, Kinexus, PhosphoNetworks, PhosphoPoint, PhosphoSite, REACH, SIGNOR, Sparser, dbPTM, iPTMnet, phosphoELM; PMID 10544291, 18691976, 19415658, 17192257, 21442427, 27169346, 7488156, 9271228, 12801906, 29196663, 30963106, 33798451, 19369195]
26. CTNNB1 (Catenin beta-1) activates SRC [ACSN, HPRD, Wang; PMID 16039586, 16099633, 17143292, 17496910, 19029934, 19171760, 19619488, 19734908, 22007144, 22203675, 22370635, 23343194, 11279024]
27. CTNND1 (Catenin delta-1) activates SRC [ACSN, HPRD, Wang; PMID 16039586, 16099633, 17143292, 17496910, 19029934, 19171760, 19619488, 19734908, 22007144, 22203675, 22370635, 23343194, 11382764]
28. PIK3R1 (Phosphatidylinositol 3-kinase regulatory subunit alpha) acts on SRC [BioGRID, HINT, HPRD, InnateDB, IntAct, Li2012, Lit-BM-17, NetPath, SPIKE, Wang; PMID 19903481, 16230374, 23065768, 24498420, 12210743, 11689445, 23397142, 25241761, 10487518, 19861161, 12933816, 17275257, 16713569]
29. TGFBR3 (Transforming growth factor beta receptor type 3) acts on SRC [ACSN, REACH; PMID 16039586, 16099633, 17143292, 17496910, 19029934, 19171760, 19619488, 19734908, 22007144, 22203675, 22370635, 23343194, 25499979]
30. CTNND2 (Catenin delta-2) acts on SRC [ACSN; PMID 16039586, 16099633, 17143292, 17496910, 19029934, 19171760, 19619488, 19734908, 22007144, 22203675, 22370635, 23343194]
31. SHC1 (SHC-transforming protein 1) activates SRC [Adhesome, Cui2007, HINT, HPRD, InnateDB, Li2012, NetPath, SPIKE, Wang; PMID 10329689, 1409579, 18840094, 26551075, 8939605, 9388490, 10482988, 9096689, 9710204, 10971656, 16189514, 7516469]
32. TGFBR2 (TGF-beta receptor type-2) acts on SRC [ACSN; PMID 16039586, 16099633, 17143292, 17496910, 19029934, 19171760, 19619488, 19734908, 22007144, 22203675, 22370635, 23343194]
33. ERBB2 (Receptor tyrosine-protein kinase erbB-2) activates SRC [BEL-Large-Corpus, Cui2007, HINT, HPRD, IntAct, PhosphoPoint, REACH, Sparser, Wang; PMID 11940572, 19372587, 21075308, 22973453, 7797556, 7542762, 12753909, 16769082, 19617202, 19762712, 25412774]
34. SLA (Src-like-adapter) inhibits SRC [NCI-PID, Wang; PMID 10779329, 11074000, 16537894, 1696179, 18193084, 18799748, 2415973, 7477410, 7730365, 9425276, 9742401]
35. PDGFRA (Platelet-derived growth factor receptor alpha) activates SRC [HPRD, KEGG, PhosphoPoint, PhosphoSite, SIGNOR, Sparser, Wang, iPTMnet, phosphoELM; PMID 11278940, 11804588, 14661060, 15489898, 17081983, 6273838, 7578094, 9988270, 15845350, 25412774]
36. PDGFRB (Platelet-derived growth factor receptor beta) activates SRC [BioGRID, ELM, HINT, HPRD, Kinexus, PhosphoPoint, PhosphoSite, SIGNOR, SPIKE, Wang, iPTMnet, phosphoELM; PMID 18315570, 12706723, 7685273, 7687537, 7730365, 7678051, 2173144, 9010229, 15489898, 16189514]
37. EGF (Pro-epidermal growth factor) activates SRC [REACH, Sparser, Wang; PMID 15845350, 19481075, 21062671, 23349873, 24662916, 26446840, 27462789, 32098194, 34748042]
38. PLCG1 (1-phosphatidylinositol 4,5-bisphosphate phosphodiesterase gamma-1) activates SRC [Adhesome, HPRD, NetPath, SPIKE, Wang; PMID 7510703, 7682059, 8388373, 1689310, 8657103, 8885868, 18594017, 16713569]
39. PRKACA (cAMP-dependent protein kinase catalytic subunit alpha) activates SRC [Adhesome, Cui2007, HPRD, HPRD-phos, Kinexus, PhosphoPoint, PhosphoSite, SIGNOR, Wang, iPTMnet, phosphoELM; PMID 11804588, 15546918, 2474754, 18088087, 19651622, 19664994, 20166139, 17081983]
40. PTPN11 (Tyrosine-protein phosphatase non-receptor type 11) activates (majority of sources) or inhibits SRC [Adhesome, DEPOD, HINT, HPRD, KEGG-MEDICUS, Kinexus, Li2012, REACH, RLIMS-P, SIGNOR, Wang; PMID 14687660, 20308328, 18482983, 8959326, 10698938, 17974954, 18757826, 24632723]
41. PXN (Paxillin) activates SRC [Adhesome, HINT, HPRD, Li2012, REACH, SPIKE, Wang; PMID 10085298, 14665621, 2472406, 7525621, 25795725, 7534286, 21399647, 16713569]
42. ABL1 (Tyrosine-protein kinase ABL1) activates SRC [Adhesome, DOMINO, HINT, HPRD, Lit-BM-17, PhosphoPoint, SPIKE; PMID 10500097, 10964922, 11494128, 11781820, 12522270, 17318191, 17474147]
43. CAV1 (Caveolin-1) activates SRC [Adhesome, BioGRID, HPRD, KEGG, NetPath, SPIKE, Sparser; PMID 11075810, 8621645, 8910575, 8632005, 19625610, 25005359, 27170175]
44. HNRNPK (Heterogeneous nuclear ribonucleoprotein K) activates SRC [HINT, HPRD, Li2012, Lit-BM-17, SPIKE; PMID 16854432, 17178840, 12052863, 7516469, 12595559, 16713569, 7592945]
45. ITGB3 (Integrin beta-3) activates SRC [Adhesome, HINT, HPRD, Sparser, Wang; PMID 10592173, 17353363, 18840695, 10896934, 23169783, 11723131, 16115959]
46. KDR (Vascular endothelial growth factor receptor 2) activates SRC [BioGRID, HINT, HPRD, IntAct, KEGG, Li2012, REACH, Wang; PMID 18194650, 12509223, 18377662, 18662404, 10455194, 16966330, 33726754]
47. PTPRJ (Receptor-type tyrosine-protein phosphatase eta) activates (majority of sources) or inhibits SRC [DEPOD, KEGG-MEDICUS, NCI-PID, SIGNOR, Wang; PMID 15735685, 20345711, 10428027, 18936167, 22898603, 24583284, 26556953]
48. AKT1 (RAC-alpha serine/threonine-protein kinase) activates SRC [Adhesome, HPRD, InnateDB, Lit-BM-17, PhosphoPoint, REACH; PMID 11445557, 12600984, 18283331, 23242524, 25241761, 28075016]
49. FYN (Tyrosine-protein kinase Fyn) acts on SRC [Adhesome, HINT, IntAct, NetworKIN, REACH, SPIKE, Wang; PMID 16966330, 19711372, 9169421, 33961781, 17570479, 23219913]
50. GRB2 (Growth factor receptor-bound protein 2) activates SRC [Adhesome, HPRD, REACH, SIGNOR, SPIKE, Wang; PMID 11964172, 12624098, 9016807, 25381250, 20554525, 16713569]
51. LYN (Tyrosine-protein kinase Lyn) acts on SRC [Adhesome, HINT, IntAct, NetworKIN, Sparser; PMID 18070987, 9169421, 22581261, 32707033, 17570479, 26536590]
52. PTPN6 (Tyrosine-protein phosphatase non-receptor type 6) activates or inhibits SRC [Adhesome, BioGRID, DEPOD, HINT, HPRD, HPRD-phos, InnateDB, SIGNOR, Wang; PMID 9261115, 14699166, 10871605, 12468645, 8647855, 17974954]
53. CDK1 (Cyclin-dependent kinase 1) acts on SRC [HPRD, Kinexus, NetworKIN, PhosphoSite, REACH, phosphoELM; PMID 17570479, 2470512, 12801906, 21442024, 30963106]
54. FGR (Tyrosine-protein kinase Fgr) acts on SRC [HPRD, Li2012, PhosphoPoint, PhosphoSite, SIGNOR, iPTMnet, phosphoELM; PMID 12387813, 12468645, 7678701, 9208935, 3103926]
55. GNAI2 (Guanine nucleotide-binding protein G(i) subunit alpha-2) activates SRC [NCI-PID, TCRcuration, Wang; PMID 11160627, 10753828, 11007482, 23109003, 9722546]
56. HSP90AA1 (Heat shock protein HSP 90-alpha) activates SRC [BioGRID, DIP, HINT, HPRD, IntAct, SPIKE, Wang; PMID 1310678, 16844778, 32707033, 18266962, 16189514]
57. IKBKB (Inhibitor of nuclear factor kappa-B kinase subunit beta) acts on SRC [BioGRID, HINT, HPRD, NetPath, PhosphoPoint, SPIKE, Wang; PMID 12645577, 15456896, 15749833, 12707358, 17145710]
58. MATK (Megakaryocyte-associated tyrosine-protein kinase) acts on SRC [HPRD, Kinexus, REACH, SPIKE, Sparser, iPTMnet; PMID 7530249, 10698938, 26453921, 27600824, 16189514]
59. MET (Hepatocyte growth factor receptor) activates SRC [BioGRID, HINT, HPRD, IntAct, KEGG, Li2012, Lit-BM-17, PhosphoPoint, Wang; PMID 9837958, 20624308, 24034250, 35405500, 24728074]
60. PTPN2 (Tyrosine-protein phosphatase non-receptor type 2) inhibits SRC [Adhesome, DEPOD, HPRD, HPRD-phos, NCI-PID, REACH, SIGNOR, Sparser, Wang; PMID 15696169, 18948751, 27611995, 22080863, 33603165]
61. RACK1 (Small ribosomal subunit protein RACK1) inhibits SRC [Adhesome, CA1, HPRD, Lit-BM-17, MPPI, SPIKE, Wang; PMID 11279199, 12400005, 18596232, 9584165, 16189514]
62. RAPGEF1 (Rap guanine nucleotide exchange factor 1) activates SRC [Adhesome, DOMINO, SPIKE; PMID 10318861, 12734187, 14551197, 15320955, 17474147]
63. SYK (Tyrosine-protein kinase SYK) activates SRC [Adhesome, BioGRID, Cui2007, HINT, HPRD, SPIKE, Wang; PMID 17353363, 7513017, 9389695, 15173175, 16189514]
64. CDH5 (Cadherin-5) acts on SRC [HINT, HPRD, InnateDB, REACH; PMID 16909109, 22648953, 16027153, 27381080]
65. CHKA (Choline kinase alpha) inhibits SRC [REACH, SIGNOR, Sparser; PMID 15845350, 22823952, 26453921, 28784162]
66. CRK (Adapter molecule crk) acts on SRC [Adhesome, Lit-BM-17, Sparser, Wang; PMID 10962563, 12615911, 23397142, 19350053]
67. CTTN (Src substrate cortactin) activates or inhibits SRC [Adhesome, HPRD, InnateDB, Wang; PMID 11389697, 7680654, 9683637, 9748248]
68. DDR2 (Discoidin domain-containing receptor 2) activates SRC [HPRD, REACH, SPIKE, SignaLink3; PMID 11884411, 16186108, 21288331, 23331499]
69. EPHB2 (Ephrin type-B receptor 2) activates SRC [HINT, HPRD, Li2012, Lit-BM-17, PhosphoPoint, PhosphoSite, SIGNOR, SignaLink3, Wang; PMID 10644995, 9632142, 18713744, 23331499]
70. ESR2 (Estrogen receptor beta) activates SRC [HINT, HPRD, KEGG-MEDICUS, Lit-BM-17; PMID 11013076, 12630920, 12095943, 11032808]
71. GNAI1 (Guanine nucleotide-binding protein G(i) subunit alpha-1) activates SRC [Cui2007, SIGNOR, TCRcuration, Wang; PMID 11007482, 10753828, 23109003, 9722546]
72. GNAI3 (Guanine nucleotide-binding protein G(i) subunit alpha-3) acts on SRC [TCRcuration; PMID 10753828, 11007482, 23109003, 9722546]
73. PDPK1 (3-phosphoinositide-dependent protein kinase 1) activates SRC [Adhesome, HPRD, PhosphoPoint, Wang; PMID 11481331, 12738763, 14585963, 16314505]
74. PECAM1 (Platelet endothelial cell adhesion molecule) activates SRC [BioGRID, HINT, HPRD, Wang; PMID 10858437, 12775720, 10801826, 9162084]
75. S1PR1 (Sphingosine 1-phosphate receptor 1) activates SRC [NCI-PID, Wang; PMID 11230698, 11709084, 11726541, 17349748]
76. TRIP6 (Thyroid receptor-interacting protein 6) activates SRC [Adhesome, HINT, HPRD, InnateDB, SPIKE; PMID 14688263, 15988003, 17591779, 16713569]
77. AHR (Aryl hydrocarbon receptor) acts on SRC [HINT, REACH; PMID 10947077, 12024042, 34991250]
78. ANXA2 (Annexin A2) acts on SRC [HPRD, REACH, SPIKE; PMID 11106497, 22957061, 16189514]
79. ARRB1 (Beta-arrestin-1) activates SRC [CA1, Cui2007, HINT, IntAct, KEGG, KEGG-MEDICUS, Wang; PMID 10753943, 16432186, 19202075]
80. ASAP1 (Arf-GAP with SH3 domain, ANK repeat and PH domain-containing protein 1) activates SRC [Adhesome, DOMINO, HINT, HPRD, IntAct, Lit-BM-17, SPIKE; PMID 9819391, 16636290, 17474147]
81. ATP1A1 (Sodium/potassium-transporting ATPase subunit alpha-1) acts on SRC [HINT, REACH; PMID 21278788, 33961781, 31114755]
82. AXL (Tyrosine-protein kinase receptor UFO) activates SRC [HINT, HPRD, KEGG, PhosphoPoint, PhosphoSite, SPIKE; PMID 22327215, 9178760, 16189514]
83. ITGB1 (Integrin beta-1) activates SRC [Adhesome, KEGG, REACH, Wang; PMID 10592173, 11723131, 30268477]
84. KIT (Mast/stem cell growth factor receptor Kit) acts on SRC [CancerCellMap, HINT, HPRD, NetPath, PhosphoPoint, SPIKE, Wang; PMID 10523831, 12878163, 7520444]
85. MST1R (Macrophage-stimulating protein receptor) acts on SRC [HPRD, PhosphoPoint; PMID 16103119, 16166096, 8918464]
86. MUC1 (Mucin-1) acts on SRC [BioGRID, HINT, HPRD, IntAct, Li2012; PMID 21798038, 11152665, 11483589]
87. PIK3CA (Phosphatidylinositol 4,5-bisphosphate 3-kinase catalytic subunit alpha isoform) activates SRC [Adhesome, Wang; PMID 10592173, 10830300, 17275257]
88. PTN (Pleiotrophin) activates SRC [NCI-PID, Wang; PMID 16908672, 8175719, 9553134]
89. PTPN12 (Tyrosine-protein phosphatase non-receptor type 12) activates (majority of sources) or inhibits SRC [DEPOD, REACH, SIGNOR, Sparser; PMID 18482983, 19350555, 19595712]
90. PTPN21 (Tyrosine-protein phosphatase non-receptor type 21) activates SRC [DEPOD, HINT, HPRD, SIGNOR; PMID 15143158, 38416831, 7519780]
91. PTPN23 (Tyrosine-protein phosphatase non-receptor type 23) acts on SRC [DEPOD, NetPath, SPIKE; PMID 21724833, 18835089, 18662999]
92. PTPRE (Receptor-type tyrosine-protein phosphatase epsilon) activates SRC [DEPOD, HPRD, SIGNOR; PMID 12598528, 15522235, 15845350]

Intercellular roles and location: adhesion, cell adhesion, intracellular, plasma membrane, receptor
SIGNOR pathways: Axon guidance; EGFR Signaling; IL6 Signaling; Integrin Signaling; Rhabdomyosarcoma
NetPath pathways: Advanced glycation end-products (AGE/RAGE); Alpha6 Beta4 Integrin; Androgen receptor (AR); Epidermal growth factor receptor (EGFR); Fibroblast growth factor-1 (FGF1); Follicle-stimulating hormone (FSH); Gastrin; Ghrelin; Interleukin-11 (IL-11); Interleukin-3 (IL-3); Kit Receptor; Leptin; Notch; Oncostatin-M (OSM); Prolactin; Receptor activator of nuclear factor kappa-B ligand (RANKL); T Cell Receptor (TCR); Thymic stromal lymphopoietin (TSLP); Thyroid-stimulating hormone (TSH); Transforming growth factor beta (TGF-beta) receptor; Tumor necrosis factor (TNF) alpha; Wnt
SignaLink pathways: Innate immune pathways; Receptor tyrosine kinase; T-cell receptor